C1ql3 (MGI:MGI:2387350)
Organism: Mus musculus
Type: Gene Ontology causal activity model

Annotated activities:
- C1ql3 acts causally upstream of or within regulation of synapse organization [direct assay: PMID 21262840]
- C1ql3 has protein binding; input Serpinh1 [physical interaction: PMID 10862616]
- C1ql3 has protein binding [physical interaction: PMID 21262840]
Other statements:
- C1ql3 (located in extracellular region (part of CNS neuron (sensu Vertebrata); part of hippocampus)) [direct assay: PMID 21262840]